Increase, Reactive oxygen species leads to Pyroptosis
Key event relationship 3758, AOP-Wiki
Upstream event: Increase, Reactive oxygen species
Downstream event: Pyroptosis

Part of:
- Co-exposure to microplastics and cadmium leading to progression from NAFLD to liver tumorigenesis (AOP 638)